2-deoxy-D-ribose 1-phosphate degradation in Yersinia pestis

Class: Carbohydrate degradation

Sub-pathway: D-glyceraldehyde 3-phosphate and acetaldehyde from 2-deoxy-alpha-D-ribose 1-phosphate
Step 1 of 2: Phosphopentomutase, gene deoB (YPO0439), UniProt Q8ZIQ3, EC 5.4.2.7
  2-deoxy-alpha-D-ribose 1-phosphate = 2-deoxy-D-ribose 5-phosphate [RHEA:27658]
  alpha-D-ribose 1-phosphate = D-ribose 5-phosphate [RHEA:18793]
  Cofactors: Mn(2+)
  Location: Cytoplasm
  Evidence for the pathway: by sequence model
Step 2 of 2: Deoxyribose-phosphate aldolase 1, gene deoC1 (YPO1323), UniProt Q8ZGH4, EC 4.1.2.4
  2-deoxy-D-ribose 5-phosphate = D-glyceraldehyde 3-phosphate + acetaldehyde [RHEA:12821]
  Location: Cytoplasm
  Evidence for the pathway: by sequence model
Step 2 of 2: Deoxyribose-phosphate aldolase 2, gene deoC2 (YPO0436), UniProt Q8ZIQ4, EC 4.1.2.4
  2-deoxy-D-ribose 5-phosphate = D-glyceraldehyde 3-phosphate + acetaldehyde [RHEA:12821]
  Location: Cytoplasm
  Function: Catalyzes a reversible aldol reaction between acetaldehyde and D-glyceraldehyde 3-phosphate to generate 2-deoxy-D-ribose 5-phosphate.
  Evidence for the pathway: by sequence model
